Peptide-with-C-terminal-Aspartate (cpd36966) in ModelSEED biochemistry

formula C4H5NO4R, charge -1; SMILES *[NH2+][C@@H](CC(=O)[O-])C(=O)[O-]

Synonyms: a peptide with a C-terminal L-aspartate

MetaCyc Peptide-with-C-terminal-Aspartate

Formed in:
- H2O + Caspase-8-Substrates <=> H+ + Peptides-holder + Peptide-with-C-terminal-Aspartate (rxn42514, EC 3.4.22.61)
- H2O + Caspase-6-Substrates <=> H+ + Peptides-holder + Peptide-with-C-terminal-Aspartate (rxn42516, EC 3.4.22.59)
- H2O + Caspase-7-Substrates <=> H+ + Peptides-holder + Peptide-with-C-terminal-Aspartate (rxn46606, EC 3.4.22.60)